Secondary metabolites: methylerythritol phosphate and polyisoprenoid biosynthesis

Organism: Pseudomonas aeruginosa PAO1
Source: PAMDB

Proteins:
1-deoxy-D-xylulose 5-phosphate reductoisomerase (dxr, PA3650); 1-deoxy-D-xylulose-5-phosphate synthase (dxs, PA4044); 2-C-methyl-D-erythritol 2,4-cyclodiphosphate synthase (ispF, PA3627); 4-diphosphocytidyl-2-C-methylerythritol synthase YgbP protein (ygbP, PA3633); 4-diphosphocytidyl-2-C-methyl-D-erythritol kinase (ispE, PA4669); 4-hydroxy-3-methylbut-2-en-1-yl diphosphate synthase (ispG, PA3803); 4-hydroxy-3-methylbut-2-enyl diphosphate reductase (ispH, PA4557)

Metabolites:
Adenosine diphosphate; Isopentenyl pyrophosphate; Carbon dioxide; Water; NADP; NADPH; Pyrophosphate; Hydrogen Ion; Adenosine triphosphate; Cytidine triphosphate; Cytidine monophosphate; Farnesyl pyrophosphate; Octaprenyl diphosphate; D-Glyceraldehyde 3-phosphate; Dimethylallylpyrophosphate; 1-Deoxy-D-xylulose 5-phosphate; Geranyl-PP